Kinetic measurements of one enzymatic reaction
Cochlearia officinalis: With NAD(+) or NADP(+) as acceptor (EC 1.1.1), TR (A7DY56). Source: Substrate flexibility and reaction specificity of tropinone reductase-like short-chain dehydrogenases (PMID 24583623).
  - forward direction; recombinant; pH 5, 30 °C; concentration(2,4-Dimethyl-3-pentanone) 1e-05 to 0.005 M, Km(2,4-Dimethyl-3-pentanone) 7.69e-05 ± 9.1e-06 M, kcat/Km(2,4-Dimethyl-3-pentanone) 7410 M^-1 s^-1, concentration(NADPH) 0.0002 M, kcat 0.57 ± 0.02 s^-1

Reaction: H+ + NADPH + 2,4-Dimethyl-3-pentanone <-> NADP+ + 2,4-Dimethyl-3-pentanol (SABIO-RK)